A lipid-related gene of Arabidopsis thaliana (LIPID MAPS Proteome Database).

EC Number: 2.3.1.75
Catalytic Activity: Acyl-CoA + a long-chain alcohol = CoA + a long-chain ester.
Function: Catalyzes the final step in the synthesis of long-chain linear esters (waxes). {ECO:0000250}.
Similarity: Belongs to the wax synthase family. {ECO:0000305}.
Subcellular Location: Membrane {ECO:0000305}; Multi-pass membrane protein {ECO:0000305}.
BioCyc pathways: cuticular wax biosynthesis; wax esters biosynthesis I
GO function: long-chain-alcohol O-fatty-acyltransferase activity (IEA)
GO process: lipid metabolic process (IEA)
GO component: integral component of membrane (IEA); thylakoid (IDA)
Domains: Wax synthase

Together, these records describe AT5G55330, putative long-chain-alcohol O-fatty-acyltransferase 6 (Arabidopsis thaliana).